Relations of Homo sapiens AKAP9 in PhosphoSitePlus, through Pathway Commons

AKAP9 has its phosphorylation controlled by PRKACA [PMID 16002409].